MNXR172590: 2-hydroxymuconate tautomerase

Reaction: (4Z)-5-Fluoro-2-oxo-4-hexenedioate = (4Z)-5-Fluoro-2-hydroxymuconate
Not balanced or not checked.
Compounds:
- (4Z)-5-Fluoro-2-oxo-4-hexenedioate (MNXM1100026; sabiorkM:30627)
- (4Z)-5-Fluoro-2-hydroxymuconate (MNXM1100027; sabiorkM:30628)
EC numbers: 5.3.2.6 (2-hydroxymuconate tautomerase)

The same reaction in each source database:
- SABIO-RK 14764: (4Z)-5-Fluoro-2-hydroxymuconate = (4Z)-5-Fluoro-2-oxo-4-hexenedioate
